EC 2.7.1.202: protein-Npi-phosphohistidine-D-fructose phosphotransferase (BRENDA)
Reaction: [protein]-Npi-phospho-L-histidine + D-fructose[side 1] = [protein]-L-histidine + D-fructose 1-phosphate[side 2]
Class: Transferases > Transferring phosphorus-containing groups > Phosphotransferases with an alcohol group as acceptor
Synonyms: EIIB'BCFru, EIIFru, Enzyme IIAFrU, enzyme IIfru, enzyme IIfructose, F-PTS, fruA, FruB'BC, FruC, fructose carrier, fructose EII, fructose Enzyme II, fructose permease, fructose PTS permease, fructose-specific enzyme II, fructose-specific enzyme II permease, fructose-specific permease, fructose-specific phosphotransferase system, fructose-specific PTS, FruD, fruI, IIBLev, IICBAFru, IIFru, PTS IIAFru, PTS IIBFru, PTS IICFru, ptsF, ruAB
KEGG pathways: Fructose and mannose metabolism; Microbial metabolism in diverse environments

Schauder, S.; Nunn, R.S.; Lanz, R.; Erni, B.; Schirmer, T. Crystal structure of the IIB subunit of a fructose permease (IIBLev) from Bacillus subtilis (1998), J. Mol. Biol., 276, 591-602.
Organisms: Bacillus subtilis
Natural substrates and products: [protein]-Npi-phospho-L-histidine + D-fructose[side 1] -> [protein]-L-histidine + D-fructose 1-phosphate[side 2]
Localisation: membrane
Subunits: x * 18494, subunit IIBLev with six selenomethionines, electrospray mass spectroscopy
Molecular weight: 18494 Da (x * 18494, subunit IIBLev with six selenomethionines, electrospray mass spectroscopy)
Crystal structure: IIB subunit, hanging drop vapor diffusion method, using 3.2-3.8 M sodium formate, 0.1 M Tris, pH 9.0
Cloning: expressed in Escherichia coli D41 cells
Names used: fructose permease; IIBLev (IIB subunit)

Durham, D.R.; Phibbs, P.V. Fractionation and characterization of the phosphoenolpyruvate: fructose 1-phosphotransferase system from Pseudomonas aeruginosa (1982), J. Bacteriol., 149, 534-541.
Organisms: Pseudomonas aeruginosa, Pseudomonas aeruginosa PAO
Natural substrates and products: [protein HPr]-Npi-phospho-L-histidine + D-fructose[side 1] -> [protein HPr]-L-histidine + D-fructose 1-phosphate[side 2] [Pseudomonas aeruginosa, Pseudomonas aeruginosa PAO]
Metals and ions: Mg2+ (required) [Pseudomonas aeruginosa]
KM: 0.018 mM for D-fructose[side 1] (at pH 7.4 and 32°C) [Pseudomonas aeruginosa]
Localisation: membrane [Pseudomonas aeruginosa]
pH optimum: 7.4 [Pseudomonas aeruginosa]
Names used: F-PTS [Pseudomonas aeruginosa]; fructose-specific PTS [Pseudomonas aeruginosa]

Waygood, E. Resolution of the phosphoenolpyruvate: fructose phosphotransferase system of Escherichia coli into two components; enzyme II(fructose) and fructose-induced HPr-like protein (FPr) (1980), Can. J. Biochem., 58, 1144-1146.
Organisms: Escherichia coli
Natural substrates and products: [protein]-Npi-phospho-L-histidine + D-fructose[side 1] -> [protein]-L-histidine + D-fructose 1-phosphate[side 2]
Activators (+): fructose-induced HPr-like protein
Names used: enzyme IIfructose

Lolkema, J.S.; ten Hoeve-Duurkens, R.H.; Robillard, G.T. The phosphoenolpyruvate-dependent fructose-specific phosphotransferase system in Rhodopseudomonas sphaeroides. EIIFru possesses a Zn2+-binding site and a dithiol/disulfide redox centre (1986), Eur. J. Biochem., 154, 651-656.
Organisms: Cereibacter sphaeroides
Natural substrates and products: [protein]-Npi-phospho-L-histidine + D-fructose[side 1] -> [protein]-L-histidine + D-fructose 1-phosphate[side 2]
Metals and ions: metal ions are not required for the exchange activity of the enzyme; Zn2+ (contains zinc)
Activators (+): Dithiol (essential for activity)
Inhibitors (-): ferricyanide (addition of 0.2 mM ferricyanide causes a rapid oxidation of the enzyme); N-ethylmaleimide; Trypsin
Localisation: membrane
Post-translational modification: phosphoprotein
Stability: binding of zinc to or phosphorylating the enzyme protects it against trypsin inactivation
Names used: EIIFru

Lolkema, J.S.; ten Hoeve-Duurkens, R.H.; Robillard, G.T. The phosphoenolpyruvate-dependent fructose-specific phosphotransferase system in Rhodopseudomonas sphaeroides. Distribution of EIIFru over the membranes of phototrophically grown Rps. sphaeroides (1986), Eur. J. Biochem., 161, 211-215.
Organisms: Cereibacter sphaeroides
Natural substrates and products: [protein]-Npi-phospho-L-histidine + D-fructose[side 1] -> [protein]-L-histidine + D-fructose 1-phosphate[side 2]
Localisation: membrane
Names used: EIIFru; fructose carrier

Kornberg, H. The roles of HPr and FPr in the utilization of fructose by Escherichia coli (1986), FEBS Lett., 194, 12-15.
Organisms: Escherichia coli
Natural substrates and products: [protein]-Npi-phospho-L-histidine + D-fructose[side 1] -> [protein]-L-histidine + D-fructose 1-phosphate[side 2]
Function: metabolism (the utilization of fructose occurs via Enzyme IIfru and FPr protein at fructose concentrations higher than 2.5 mM)
Names used: enzyme IIfru; ptsF

Wen, Z.; Browngardt, C.; Burne, R. Characterization of two operons that encode components of fructose-specific enzyme II of the sugar:phosphotransferase system of Streptococcus mutans (2001), FEMS Microbiol. Lett., 205, 337-342.
Organisms: Streptococcus mutans, Streptococcus mutans UA159, Streptococcus mutans serotype c, Streptococcus mutans serotype c UA159
Protein: SMU_114 (Q8DWE7), SMU_115 (Q8DWE6) (Q8DWE7 encodes domains BC, Q8DWE6 encodes domain A of phosphoenolpyruvate-dependent fructose:phosphotransferase system, respectively) [Streptococcus mutans serotype c, Streptococcus mutans serotype c UA159]
Natural substrates and products: [protein]-Npi-phospho-L-histidine + D-fructose[side 1] -> [protein]-L-histidine + D-fructose 1-phosphate[side 2] [Streptococcus mutans, Streptococcus mutans UA159]
Function: metabolism (the inducible fructose permease is also responsible for xylitol transport) [Streptococcus mutans]; physiological function (FruCD/inducible fructose permeaseFruI double mutants have roughly 30% of the capacity of the wild-type strain to transport fructose via the phosphoenolpyruvate-dependent sugar:phosphotransferase system) [Streptococcus mutans serotype c]
Expression: up-regulated (enzyme expression is inducible by sucrose and fructose) [Streptococcus mutans]
Names used: FruC [Streptococcus mutans serotype c]; fructose permease [Streptococcus mutans]; fructose-specific enzyme II [Streptococcus mutans]; FruD [Streptococcus mutans serotype c]; fruI [Streptococcus mutans]; IICBAFru [Streptococcus mutans]; IIFru [Streptococcus mutans]

Nothaft, H.; Parche, S.; Kamionka, A.; Titgemeyer, F. In vivo analysis of HPr reveals a fructose-specific phosphotransferase system that confers high-affinity uptake in Streptomyces coelicolor (2003), J. Bacteriol., 185, 929-937.
Organisms: Streptomyces coelicolor, Streptomyces coelicolor A3(2) M145
Natural substrates and products: [protein]-Npi-phospho-L-histidine + D-fructose[side 1] -> [protein]-L-histidine + D-fructose 1-phosphate[side 2] [Streptomyces coelicolor, Streptomyces coelicolor A3(2) M145]
Expression: up-regulated (the level of the fruA transcript is 3-4fold higher in D-fructose-grown mycelia compared to glycerol or D-glucose) [Streptomyces coelicolor]
Localisation: membrane [Streptomyces coelicolor]
Source tissue: mycelium [Streptomyces coelicolor]
Names used: enzyme IIfru [Streptomyces coelicolor]; fruA [Streptomyces coelicolor]; fructose-specific enzyme II permease [Streptomyces coelicolor]; fructose-specific phosphotransferase system [Streptomyces coelicolor]

Charbit, A.; Reizer, J.; Saier, M.H. Function of the duplicated IIB domain and oligomeric structure of the fructose permease of Escherichia coli (1996), J. Biol. Chem., 271, 9997-10003.
Organisms: Escherichia coli
Natural substrates and products: [IIA-FPr diphosphoryl transfer protein]-Npi-phospho-L-histidine + D-fructose[side 1] -> [IIA-FPr diphosphoryl transfer protein]-L-histidine + D-fructose 1-phosphate[side 2]
Variants: C112S (inactive)
Names used: FruB'BC; fructose permease; fructose-specific enzyme II

Prior, T.; Kornberg, H. Nucleotide sequence of fruA, the gene specifying enzyme IIfru of the phosphoenolpyruvate-dependent sugar phosphotransferase system in Escherichia coli K12 (1988), J. Gen. Microbiol., 134, 2757-2768.
Organisms: Escherichia coli, Escherichia coli HK881, Escherichia coli HK994, no activity in Escherichia coli strain HK1112, no activity in Escherichia coli strain TP28, no activity in Escherichia coli strain TP32
Natural substrates and products: [protein]-Npi-phospho-L-histidine + D-fructose[side 1] -> [protein]-L-histidine + D-fructose 1-phosphate[side 2] [Escherichia coli, Escherichia coli HK881, Escherichia coli HK994]
Localisation: membrane [Escherichia coli]
Subunits: x * 57500, calculated from amino acid sequence [Escherichia coli]
Molecular weight: 57500 Da (x * 57500, calculated from amino acid sequence) [Escherichia coli]
Names used: enzyme IIfru [Escherichia coli]; fruA [Escherichia coli]

de Crecy-Lagard, V.; Binet, M.; Danchin, A. Fructose phosphotransferase system of Xanthomonas campestris pv. campestris: characterization of the fruB gene (1995), Microbiology, 141 (Pt 9), 2253-2260.
Organisms: Xanthomonas campestris, Xanthomonas campestris XC1504
Protein: pv. campestris [Xanthomonas campestris, Xanthomonas campestris XC1504]
Natural substrates and products: [protein]-Npi-phospho-L-histidine + D-fructose[side 1] -> [protein]-L-histidine + D-fructose 1-phosphate[side 2] [Xanthomonas campestris, Xanthomonas campestris XC1504]
Localisation: membrane [Xanthomonas campestris]
Names used: EIIB'BCFru [Xanthomonas campestris]; fruA [Xanthomonas campestris]; fructose-specific permease [Xanthomonas campestris]

Reizer, J.; Reizer, A.; Saier, M.H. Novel phosphotransferase system genes revealed by bacterial genome analysis - a gene cluster encoding a unique Enzyme I and the proteins of a fructose-like permease system (1995), Microbiology, 141, 961-971.
Organisms: Escherichia coli
Natural substrates and products: [protein]-Npi-phospho-L-histidine + D-fructose[side 1] -> [protein]-L-histidine + D-fructose 1-phosphate[side 2]
Names used: Enzyme IIAFrU; fructose Enzyme II; PTS IIAFru (domain); PTS IIBFru (domain); PTS IICFru (domain)

Geerse, R.; Ruig, C.; Schuitema, A.; Postma, P. Relationship between pseudo-HPr and the PEP: fructose phosphotransferase system in Salmonella typhimurium and Escherichia coli (1986), Mol. Gen. Genet., 203, 435-444.
Organisms: Escherichia coli, Salmonella enterica subsp. enterica serovar Typhimurium
Natural substrates and products: [protein]-Npi-phospho-L-histidine + D-fructose[side 1] -> [protein]-L-histidine + D-fructose 1-phosphate[side 2] [Salmonella enterica subsp. enterica serovar Typhimurium, Escherichia coli]
Names used: fruA [Salmonella enterica subsp. enterica serovar Typhimurium, Escherichia coli]; IIFru [Salmonella enterica subsp. enterica serovar Typhimurium, Escherichia coli]

Geerse, R.; Izzo, F.; Postma, P. The PEP: fructose phosphotransferase system in Salmonella typhimurium: FPr combines Enzyme IIIFru and pseudo-HPr activities (1989), Mol. Gen. Genet., 216, 517-525.
Organisms: Salmonella enterica subsp. enterica serovar Typhimurium
Subunits: x * 47000, SDS-PAGE
Molecular weight: 47000 Da (x * 47000, SDS-PAGE)
Names used: enzyme IIfru; fruA

de Crecy-Lagard, V.; Lejeune, P.; Bouvet, O.M.; Danchin, A. Identification of two fructose transport and phosphorylation pathways in Xanthomonas campestris pv. campestris (1991), Mol. Gen. Genet., 227, 465-472.
Organisms: Xanthomonas campestris, Xanthomonas campestris XC1503
Protein: pv. campestris [Xanthomonas campestris, Xanthomonas campestris XC1503]
Natural substrates and products: [protein]-Npi-phospho-L-histidine + D-fructose[side 1] -> [protein]-L-histidine + D-fructose 1-phosphate[side 2] [Xanthomonas campestris, Xanthomonas campestris XC1503]
Localisation: membrane [Xanthomonas campestris]
Subunits: dimer [Xanthomonas campestris]
Names used: fruA [Xanthomonas campestris]; fructose EII [Xanthomonas campestris]; fructose permease [Xanthomonas campestris]

Bolshakova, T.; Molchanova, M.; Erlagaeva, R.; Grigorenko, Y.; Gershanovitch, V. A novel mutation FruS, altering synthesis of components of the phosphoenolpyruvate: fructose phosphotransferase system in Escherichia coli K12 (1992), Mol. Gen. Genet., 232, 394-398.
Organisms: Escherichia coli
Names used: enzyme IIfru; fruA

Lin, D.; Fan, J.; Wang, J.; Liu, L.; Xu, L.; Li, F.; Yang, J.; Li, B. The fructose-specific phosphotransferase system of Klebsiella pneumoniae is regulated by global regulator CRP and linked to virulence and growth (2018), Infect. Immun., 86, e00340-18 .
Organisms: Klebsiella pneumoniae, Klebsiella pneumoniae NTUH-2044
Natural substrates and products: [protein]-Npi-phospho-L-histidine + D-fructose[side 1] -> [protein]-L-histidine + D-fructose 1-phosphate[side 2] [Klebsiella pneumoniae, Klebsiella pneumoniae NTUH-2044]
Function: malfunction (enzyme gene frwC deletion can enhance biofilm formation and capsular polysaccharide biosynthesis but decreases the growth rate and lethality in mice) [Klebsiella pneumoniae]; physiological function (frwC gene expression is controlled by cyclic AMP receptor protein directly and that such regulation contributes to bacterial growth, capsular polysaccharide synthesis, and the virulence of the cyclic AMP receptor protein-deficient strain) [Klebsiella pneumoniae]
Localisation: membrane [Klebsiella pneumoniae]
Names used: fructose-specific enzyme IIC [Klebsiella pneumoniae]; fructose-specific phosphotransferase system [Klebsiella pneumoniae]; frwC [Klebsiella pneumoniae]